all-trans-Octaprenyl diphosphate
KEGG compound C04146
Also called: Farnesylfarnesylgeraniol

## Properties
Formula: C40H68O7P2
Exact mass: 722.4440
Mol weight: 722.91

## Reactions
all-trans-Octaprenyl diphosphate + Diphosphate <=> all-trans-Heptaprenyl diphosphate + Isopentenyl diphosphate (R05611, EC 2.5.1.-)
all-trans-Octaprenyl diphosphate + 4-Hydroxybenzoate <=> 3-Octaprenyl-4-hydroxybenzoate + Diphosphate (R05615, EC 2.5.1.39)
all-trans-Octaprenyl diphosphate + Isopentenyl diphosphate <=> Diphosphate + all-trans-Nonaprenyl diphosphate (R07267, EC 2.5.1.-)
trans,trans-Farnesyl diphosphate + 5 Isopentenyl diphosphate <=> all-trans-Octaprenyl diphosphate + 5 Diphosphate (R09248, EC 2.5.1.90)

## Pathways
Terpenoid backbone biosynthesis (map00900)
Biosynthesis of secondary metabolites (map01110)

## Classification
Lipids > PR  Prenol lipids > PR01 Isoprenoids > PR0107 C40 isoprenoids (tetraterpenes)
Phytochemical compounds > Terpenoids > Others > Polyterpenoids

## Cross-references
PubChem: 6831
ChEBI: 16275
LIPIDMAPS: LMPR01070226
PDB-CCD: OTP[PDBj]
NIKKAJI: J2.167.537G
